Pathway figure: Impact of DNA Methylation on Schizophrenia
Paper: Traversing the epigenetic landscape: DNA methylation from retina to brain in development and disease. Chunxiu Xu, et al. Front Cell Neurosci. 2024;18(NA). PMC11637887, F6
Text mining of the figure suggests these Homo sapiens genes: GAD1, DNMT1, COMT, CRH, CNR1, NR3C1

Caption: The Impact of DNA Methylation on Schizophrenia. (A) GABAergic pathway. GABA A, B, C R: Gamma-Aminobutyric Acid Type A, B, C Receptor. (B) Dopaminergic pathway. L-DOPA: L-3,4-dihydroxyphenylalanine; Met: Methionine; SAM: S-Adenosyl Methionine; SAH: S-Adenosyl Homocysteine. (C) Endocannabinoid system. CB1: Cannabinoid Receptor Type 1. (D) HPA Axis: Hypothalamic–Pituitary–Adrenal Axis; CRH: Corticotropin-Releasing Hormone; ACTH: Adrenocorticotropic Hormone. (E) Serotonergic pathway. 5-HTP: 5-Hydroxytryptophan; 5-HT: Serotonin; MAO: Monoamine Oxidase; VMAT2: Vesicular MonoAmine Transporter 2; SV: Synaptic Vesicle
